Possible Homo sapiens genes, matched automatically to the figure's text: CD19, SYK, LYN, PTEN, BLNK, MALT1, BCL10, CARD11, CD79A

Caption: The activation modes of NF-κB in the pathogenesis of B cell lymphoma. There are three main modes: BCR, PI3K/AKT, and MYD88. (1). BCR is activated by antigen binding or cell autologous interaction, resulting in ITAMs phosphorylation in the cytoplasmic domains of CD79A and CD79B. Then SYK amplifies the initial activation signal by autophosphorylation and further ITAMs phosphorylation, which activates BTK and BLNK, leading to subsequent activation of PKCβ and CARD11-BCL10-MALT1 complex. (2). CD19 provides a docking site for the p85, followed by subsequent activation of BTK and BLNK. (3). MyD88 mutations are bound to IRAK kinase forming a helical protein, which activates the complex of CARD11-BCL10-MALT1. (4). A20 is a negative regulator of NF-κB. (5). IKK is phosphorylated to activate NF-κB transcription factors that regulate gene expression of several survival factors. The arrows indicate direction of signaling from plasma membrane toward effectors and bars indicate inhibitory steps.
Paper: NF-κB Signaling Pathway and its Potential as a Target for Therapy in Lymphoid Neoplasms. Li Yu, et al. Blood Rev. ;31(2):77-92. PMC5382109, F2
Pathway figure: Activation modes of NFKB in the pathogenesis of B cell lymphoma
